Ggta1, glycoprotein galactosyltransferase alpha 1, 3 (Mus musculus)
============================================================

Lipid-related gene in the LIPID MAPS Proteome Database (LMP000486). Gene ID 14594. UniProt Q9DBU1, P23336.

Synonyms: AW108479; GALT; Gal; Ggta; Ggta-1; alpha3GalT
Map Location: 2 B 2 23.6 cM
EC Number: 2.4.1.87
Catalytic Activity: UDP-alpha-D-galactose + beta-D-galactosyl- (1->4)-beta-N-acetyl-D-glucosaminyl-R = UDP + alpha-D-galactosyl- (1->3)-beta-D-galactosyl-(1->4)-beta-N-acetylglucosaminyl-R.
Cofactor: Name=Mn(2+); Xref=ChEBI:CHEBI:29035;
Function: Synthesizes the galactose-alpha(1,3)-galactose group by catalyzing the transfer of a galactose residue, with an alpha-1,3 linkage, on terminal lactosaminide (Gal-beta-1,4-GlcNAc-R) disaccharide borne by a glycoprotein or a glycolipid. Preferentially glycosylates proteins, can synthesize galactose- alpha(1,3)-galactose on glycoproteins but cannot synthesize the glycolipid called isoglobotrihexosylceramide or isogloboside 3 (iGb3). {ECO:0000269 PubMed:12626403}.
Pathway: Protein modification; protein glycosylation.
Similarity: Belongs to the glycosyltransferase 6 family. {ECO:0000305}.
Subcellular Location: Golgi apparatus, Golgi stack membrane; Single-pass type II membrane protein. Note=Membrane-bound form in trans cisternae of Golgi.
KEGG pathways: Glycosphingolipid biosynthesis - lacto and neolacto series
GO function: metal ion binding (IEA); N-acetyllactosaminide 3-alpha-galactosyltransferase activity (IEA)
GO process: protein galactosylation at cell surface (IDA)
GO component: Golgi cisterna (ISS); integral component of membrane (IEA)
Domains: Glycosyl transferase, family 6; Nucleotide-diphospho-sugar transferases